# PasP PasP (pasP, PA0423); also called yceI; pasP

Organism: Pseudomonas aeruginosa PAO1
Location: Outer Membrane Vesicle